A drug

Properties:
* Formula: C21H27N5O2S. 3HCl
* Exact mass: 521.1186
* Mol weight: 522.92

Efficacy:
* Anti-ulcerative, H2 receptor antagonist (veterinary)

Targets:
* HRH2

Pathways of the targets:
* Neuroactive ligand-receptor interaction (hsa04080)
* Gastric acid secretion (hsa04971)

Interactions:
* Drug interaction

Class:
* Gastrointestinal agent
* DG01975  Agents for peptic ulcer
* DG01481  Histamine receptor H2 antagonist

Name of this drug: Lupitidine hydrochloride (USAN)
KEGG drug D04794

Classification:
* Drug groups > Gastrointestinal agent > DG01975  Agents for peptic ulcer > DG01481  Histamine receptor H2 antagonist
* Target-based classification of drugs > G Protein-coupled receptors > Rhodopsin family > Histamine > HRH2

Cross-references:
* CAS: 72716-75-7
* PubChem: 47206604
* LigandBox: D04794
* NIKKAJI: J402.603I
